Primary bile acid biosynthesis (pathway)

ModelSEED model template for mycobacteria. Each reaction is followed by the functional roles that bring it into a model.

NADPH + O2 + H+ + Cholesterol <=> H2O + NADP + 7alpha-Hydroxycholesterol (rxn01067; conditional)
NAD + 7alpha-Hydroxycholesterol <=> NADH + H+ + 7alpha-Hydroxycholest-4-en-3-one (rxn02972; conditional)
  requires: cholest-5-ene-3beta,7alpha-diol 3beta-dehydrogenase (EC 1.1.1.181)
NADPH + O2 + H+ + 7alpha-Hydroxycholest-4-en-3-one <=> H2O + NADP + 7alpha,12alpha-Dihydroxycholest-4-en-3-one (rxn03297; conditional)
NADP + 7alpha,12alpha-Dihydroxy-5beta-cholestan-3-one <=> NADPH + H+ + 7alpha,12alpha-Dihydroxycholest-4-en-3-one (rxn03294; conditional)
H2O + Glycochenodeoxycholate <=> Glycine + Chenodiol (rxn02795; conditional)
ATP + CoA + Chenodiol <=> PPi + AMP + Chenodeoxycholoyl-CoA (rxn02794; conditional)
Propionyl-CoA + Chenodeoxycholoyl-CoA <=> CoA + 3alpha,7alpha-Dihydroxy-5beta-24-oxocholestanoyl-CoA (rxn14138; conditional)
NAD + 3alpha,7alpha,24-Trihydroxy-5beta-cholestanoyl-CoA <=> NADH + H+ + 3alpha,7alpha-Dihydroxy-5beta-24-oxocholestanoyl-CoA (rxn03287; conditional)
  requires: 3-hydroxyacyl-CoA dehydrogenase (EC 1.1.1.35)
H2O + Taurochenodeoxycholate <=> Taurine + Chenodiol (rxn02796; conditional)
Taurine + Choloyl-CoA <=> CoA + H+ + Taurocholate (rxn02640; conditional)
H2O + Taurocholate <=> Taurine + Cholate (rxn02015; conditional)
ATP + CoA + Cholate <=> PPi + AMP + Choloyl-CoA (rxn02014; conditional)
Glycine + Choloyl-CoA <=> CoA + H+ + Glycocholate (rxn02638; conditional)
H2O + Glycocholate <=> Glycine + Cholate (rxn04068; conditional)
NADPH + O2 + H+ + 5beta-Cholestane-3alpha,7alpha-diol <=> H2O + NADP + 5beta-Cholestane-3alpha,7alpha,26-triol (rxn03283; conditional)
5beta-Cholestane-3alpha,7alpha,26-triol => 2 H+ + 3alpha,7alpha-Dihydroxy-5beta-cholestan-26-al (rxn15777; gapfilling)
NADPH + O2 + H+ + 3alpha,7alpha,12alpha-Trihydroxycoprostane <=> H2O + NADP + 5beta-Cholestane-3alpha,7alpha,12alpha,26-tetrol (rxn03284; conditional)
5beta-Cholestane-3alpha,7alpha,12alpha,26-tetrol => 2 H+ + 3alpha,7alpha,12alpha-Trihydroxy-5beta-cholestan-26-al (rxn15778; gapfilling)
H2O + 3alpha,7alpha-Dihydroxy-5beta-cholest-24-enoyl-CoA <=> 3alpha,7alpha,24-Trihydroxy-5beta-cholestanoyl-CoA (rxn03286; conditional)
NAD + 3alpha,7alpha,12alpha,24-Tetrahydroxy-5beta-cholestanoyl-CoA <=> NADH + H+ + 3alpha,7alpha,12alpha-Trihydroxy-5beta-24-oxocholestanoyl-CoA (rxn03289; conditional)
  requires: 3-hydroxyacyl-CoA dehydrogenase (EC 1.1.1.35)
NAD + (24R,25R)-3alpha,7alpha,12alpha,24-Tetrahydroxy-5beta-cholestan-26- oyl-CoA <=> NADH + H+ + 3alpha,7alpha,12alpha-Trihydroxy-5beta-24-oxocholestanoyl-CoA (rxn15495; gapfilling)
Propionyl-CoA + Choloyl-CoA <=> CoA + 3alpha,7alpha,12alpha-Trihydroxy-5beta-24-oxocholestanoyl-CoA (rxn02639; conditional)
3alpha,7alpha,12alpha,24-Tetrahydroxy-5beta-cholestanoyl-CoA <=> H2O + 3alpha,7alpha,12alpha-Trihydroxy-5beta-cholest-24-enoyl-CoA (rxn03290; conditional)
(24R,25R)-3alpha,7alpha,12alpha,24-Tetrahydroxy-5beta-cholestan-26- oyl-CoA <=> H2O + 3alpha,7alpha,12alpha-Trihydroxy-5beta-cholest-24-enoyl-CoA (rxn15496; gapfilling)
NAD + 5beta-Cholestane-3alpha,7alpha-diol <=> NADH + H+ + 7alpha-Hydroxy-5beta-cholestan-3-one (rxn03292; conditional)
  requires: 3alpha-hydroxysteroid dehydrogenase (B-specific) (EC 1.1.1.50)
NADP + 7alpha-Hydroxy-5beta-cholestan-3-one <=> NADPH + H+ + 7alpha-Hydroxycholest-4-en-3-one (rxn03291; conditional)
NADP + 5beta-Cholestane-3alpha,7alpha-diol <=> NADPH + H+ + 7alpha-Hydroxy-5beta-cholestan-3-one (rxn03293; conditional)
  requires: 3alpha-hydroxysteroid dehydrogenase (B-specific) (EC 1.1.1.50)
NAD + 3alpha,7alpha,12alpha-Trihydroxycoprostane <=> NADH + H+ + 7alpha,12alpha-Dihydroxy-5beta-cholestan-3-one (rxn03295; conditional)
  requires: 3alpha-hydroxysteroid dehydrogenase (B-specific) (EC 1.1.1.50)
NADP + 3alpha,7alpha,12alpha-Trihydroxycoprostane <=> NADPH + H+ + 7alpha,12alpha-Dihydroxy-5beta-cholestan-3-one (rxn03296; conditional)
  requires: 3alpha-hydroxysteroid dehydrogenase (B-specific) (EC 1.1.1.50)
NADPH + O2 + H+ + Cholesterol <=> H2O + NADP + Cerebrosterol (rxn04986; conditional)
NADPH + O2 + H+ + Cerebrosterol <=> H2O + NADP + (24S)-Cholest-5-ene-3beta,7alpha,24-triol (rxn04987; conditional)
NAD + (24S)-Cholest-5-ene-3beta,7alpha,24-triol <=> NADH + H+ + 7alpha,24-Dihydroxy-4-cholesten-3-one (rxn14319; conditional)
  requires: cholest-5-ene-3beta,7alpha-diol 3beta-dehydrogenase (EC 1.1.1.181)
NADPH + O2 + H+ + 25-Hydroxycholesterol <=> H2O + NADP + 7alpha,25-Dihydroxycholesterol (rxn04988; conditional)
NAD + 7alpha,25-Dihydroxycholesterol <=> NADH + H+ + 7alpha,25-Dihydroxy-4-cholesten-3-one (rxn13980; conditional)
  requires: cholest-5-ene-3beta,7alpha-diol 3beta-dehydrogenase (EC 1.1.1.181)
NADPH + O2 + H+ + Cholesterol <=> H2O + NADP + 26-Hydroxycholesterol (rxn14072; conditional)
NADPH + O2 + H+ + 26-Hydroxycholesterol <=> H2O + NADP + 7alpha,27-Dihydroxycholesterol (rxn03499; conditional)
NAD + 7alpha,27-Dihydroxycholesterol <=> NADH + H+ + 7alpha,26-Dihydroxy-4-cholesten-3-one (rxn14174; conditional)
  requires: cholest-5-ene-3beta,7alpha-diol 3beta-dehydrogenase (EC 1.1.1.181)
2 NADPH + 2 O2 + H+ + 7alpha,26-Dihydroxy-4-cholesten-3-one <=> 3 H2O + 2 NADP + 7alpha-Hydroxy-3-oxo-4-cholestenoate (rxn14236; conditional)
NAD + 3beta,7alpha-Dihydroxy-5-cholestenoate <=> NADH + H+ + 7alpha-Hydroxy-3-oxo-4-cholestenoate (rxn14049; conditional)
  requires: cholest-5-ene-3beta,7alpha-diol 3beta-dehydrogenase (EC 1.1.1.181)
(25R)-3alpha,7alpha-Dihydroxy-5beta-cholestanoyl-CoA <=> (25S)-3alpha,7alpha-Dihydroxy-5beta-cholestanoyl-CoA (rxn14274; conditional)
H2O + Choloyl-CoA <=> CoA + H+ + Cholate (rxn05049; conditional)
NADPH + O2 + H+ + 3beta-Hydroxy-5-cholestenoate <=> H2O + NADP + 3beta,7alpha-Dihydroxy-5-cholestenoate (rxn14303; conditional)
2 NADPH + 2 O2 + H+ + 26-Hydroxycholesterol <=> 3 H2O + 2 NADP + 3beta-Hydroxy-5-cholestenoate (rxn14371; conditional)
Glycine + Chenodeoxycholoyl-CoA => CoA + H+ + Chenodeoxyglycocholate (rxn25891; gapfilling)